1-(4-(1,1-dimethylheptyl)-2,6-dimethoxyphenyl)-3-methylcyclohexanol
Homo sapiens, Comparative Toxicogenomics Database, MeSH C531961

1-(4-(1,1-dimethylheptyl)-2,6-dimethoxyphenyl)-3-methylcyclohexanol results in increased expression of protein:
- CLDN5, OCLN (PMID 22442067)

Interactions in context:
- 1-(4-(1,1-dimethylheptyl)-2,6-dimethoxyphenyl)-3-methylcyclohexanol inhibits the reaction [Lipopolysaccharides results in increased expression of ICAM1 protein] (PMID 22442067)
- 1-(4-(1,1-dimethylheptyl)-2,6-dimethoxyphenyl)-3-methylcyclohexanol inhibits the reaction [TNF protein results in increased expression of ICAM1 protein] (PMID 22442067)
- 1-(4-(1,1-dimethylheptyl)-2,6-dimethoxyphenyl)-3-methylcyclohexanol inhibits the reaction [TNF protein results in increased expression of VCAM1 protein] (PMID 22442067)
- 1-(4-(1,1-dimethylheptyl)-2,6-dimethoxyphenyl)-3-methylcyclohexanol inhibits the reaction [Lipopolysaccharides results in increased expression of VCAM1 protein] (PMID 22442067)

Effects on cell and tissue processes:
- 1-(4-(1,1-dimethylheptyl)-2,6-dimethoxyphenyl)-3-methylcyclohexanol inhibits the reaction [TNF protein results in increased leukocyte adhesion to vascular endothelial cell], in Brain, Microvessels, Endothelial Cells, Cells, Cultured (PMID 22442067)
- 1-(4-(1,1-dimethylheptyl)-2,6-dimethoxyphenyl)-3-methylcyclohexanol inhibits the reaction [Lipopolysaccharides affects maintenance of blood-brain barrier], in Brain, Microvessels, Endothelial Cells, Cells, Cultured (PMID 22442067)
